Reaction: hexadecanoyl-CoA + H(+) + O2 + NADPH = (9Z)-hexadecenoyl-CoA + NADP(+) + 2 H2O
Mass and charge balanced.
Compounds:
- hexadecanoyl-CoA (MNXM1106160; chebi:57379), C37H62N7O17P3S, charge -4, SMILES CCCCCCCCCCCCCCCC(=O)SCCNC(=O)CCNC(=O)[C@H](O)C(C)(C)COP(=O)([O-])OP(=O)([O-])OC[C@H]1O[C@@H](N2C=NC3=C2N=CN=C3N)[C@H](O)[C@@H]1OP(=O)([O-])[O-]
- H(+) (MNXM1; mnx:PROTON), H, charge 1, SMILES [H+]
- O2 (MNXM735438; chebi:15379), O2, charge 0, SMILES O=O
- NADPH (MNXM738702; chebi:57783), C21H26N7O17P3, charge -4, SMILES NC(=O)C1=CN([C@@H]2O[C@H](COP(=O)([O-])OP(=O)([O-])OC[C@H]3O[C@@H](N4C=NC5=C4N=CN=C5N)[C@H](OP(=O)([O-])[O-])[C@@H]3O)[C@@H](O)[C@H]2O)C=CC1
- (9Z)-hexadecenoyl-CoA (MNXM1364251; chebi:61540), C37H60N7O17P3S, charge -4, SMILES CCCCCC/C=C\CCCCCCCC(=O)SCCNC(=O)CCNC(=O)[C@H](O)C(C)(C)COP(=O)([O-])OP(=O)([O-])OC[C@H]1O[C@@H](N2C=NC3=C2N=CN=C3N)[C@H](O)[C@@H]1OP(=O)([O-])[O-]
- NADP(+) (MNXM5; chebi:58349), C21H25N7O17P3, charge -3, SMILES NC(=O)C1=CC=C[N+]([C@@H]2O[C@H](COP(=O)([O-])OP(=O)([O-])OC[C@H]3O[C@@H](N4C=NC5=C4N=CN=C5N)[C@H](OP(=O)([O-])[O-])[C@@H]3O)[C@@H](O)[C@H]2O)=C1
- H2O (WATER; mnx:WATER), H2O, charge 0, SMILES [H]O[H]

The same reaction in each source database:
- BiGG: 2 H2O H2O + Hexadecenoyl-CoA (n-C16:1CoA) + Nicotinamide adenine dinucleotide phosphate = H+ + Nicotinamide adenine dinucleotide phosphate - reduced + O2 O2 + Palmitoyl-CoA (n-C16:0CoA)
- MetaCyc: palmitoyl-CoA + NADPH + dioxygen + H+ => palmitoleoyl-CoA + NADP+ + 2 H2O
- VMH: O2 + h + Nicotinamide adenine dinucleotide phosphate - reduced + Palmitoyl-CoA (n-C16:0CoA) => 2 Water + Nicotinamide adenine dinucleotide phosphate + Hexadecenoyl-CoA (n-C16:1CoA)

Names: Palmitoyl CoA desaturase n C160CoA n C161CoA; stearoyl-CoA 9-desaturase
EC numbers: 1.14.19.1 (stearoyl-CoA 9-desaturase); 1.14.19.M26
Source identifiers: BiGG DESAT16, MetaCyc RXN-20780, VMH HMR_2286
MetaNetX MNXR190898
